Water Pollutants, Chemical
Gambusia holbrooki, Comparative Toxicogenomics Database, MeSH D014874

Water Pollutants, Chemical results in increased expression of mRNA:
- 11-BETA-HSD3, ACACA, ACP2, ARF4, ARL4D, BLMH, BMP2K, BMPR1B, BRD2, CASP3, CD9, CFH, CMA1, CSNK1D, CTSG, DGAT1, DSE, EFHC1, EHHADH, ENO1, EZH1, F8, FAM78AB, GDI1, GLIPR1, GPNMB, HBA1, HBB1, HDHD5, HIPK1, HISTH4, HMGB1B, HSD17B3, HSD3B7, KDELR2B, KIF2A, KLK8, KRI1, LGI1B, MRC1, MSMO1, MUSTN1, NDC80, NMT1, NP1L1, NPPB, PLPP3, POLR1H, PPP1R1C, PTGIS, RAD54L2, RFC5, RLN3A, RPS27L, S100A11, SFRP1, SHH, SLC11A1, SLC11A2, SLC27A2, SLC7A1, SMARCA5, SSU72, TAX1BP1B, TGM2, TINF2, TNS2, TRYP, USP15, YEATS4, ZNF235, ZP2 (PMID 25198161)

Water Pollutants, Chemical results in decreased expression of mRNA:
- ACAD8, ACE2, ACER1, ADK, AMACR, APOA4, APOC2, ATOH8, BMP5, CA7, CAMK2D1, COMT, CPTP, CRB3A, CSRNP1, CUEDC1B, CYP8B1, DAPK2B, DDIT4, DHB14, DNAI2, DNAJB9, DNM1, DNSL3, E2F3, EGLN1, EPHX2, GADL1, GALT, HPGD, ICAL, MAP2K4, MAPK1, MGLL, MPG, NDUFV2, NEIL1, PDCD5, PECR, PITPNC1, PIWI, PLD1, PLXDC1, PRKCA, PRKCZ, PRR15LB, RDH11, S22A2, SLC28A1, SPRYD4, TALDO1, TDG, TDP1, TFPI2, TMM27, TPI1, TSTD1 (PMID 25198161)

Effects on cell and tissue processes:
- Water Pollutants, Chemical results in increased androgen receptor signaling pathway, in Liver (PMID 25198161)
- Water Pollutants, Chemical results in increased progesterone receptor signaling pathway, in Liver (PMID 25198161)
